Caption: Activation of the M-CSF receptor c-Fms promotes proliferation and survival of osteoclast precursors. RANK stimulation leads to activation of NF-κB signaling, the PI3K-Akt axis as well as all three MAPK pathways, namely ERK, JNK and p38. While the Akt signaling pathway is crucial for survival of precursor and mature osteoclasts, the activation of both the NF-κB complex and the transcription factor AP-1 is critical for osteoclast differentiation. Phosphorylation of ITAM stimulated by immunoreceptors leads to the activation of calcium signaling, an event also induced by RANK activation, which is critical for NFAT induction. NFAT may interact with other transcription factors induced by MAPK, MITF and PU.1, thus acting as nuclear effectors and leading to gene expression and optimal osteoclastogenesis.
Paper: Mechanisms Modulating Inflammatory Osteolysis: A Review with Insights into Therapeutic Targets. Shi Wei, et al. Pathol Res Pract. ;204(10):695-706. PMC3747958, F1
Pathway figure: Mechanisms Modulating Inflammatory Osteolysis: A Review with Insights into Therapeutic Targets
